MNXR195275: reaction in the MetaNetX namespace

Reaction: Spike glycoprotein (MNXM1137275) + CH3-pep (MNXM1137551) = Receptor-CH3 pep complex (MNXM1137550)
Not balanced or not checked.
Compounds:
- Spike glycoprotein (MNXM1137275; sabiorkM:31598)
- CH3-pep (MNXM1137551; sabiorkM:32390)
- Receptor-CH3 pep complex (MNXM1137550; sabiorkM:32389)

The same reaction in each source database:
- SABIO-RK 15913: Spike glycoprotein + CH3-pep = Receptor-CH3 pep complex
